4-aminobenzoate biosynthesis I

Organism: Arabidopsis thaliana
Source: AraCyc PMN 17

Reaction steps:
1. chorismate + L-glutamine => 4-amino-4-deoxychorismate + L-glutamate (EC 2.6.1.85; PABASYN-RXN)
   enzyme: aminodeoxychorismate synthase, encoded by ADCS (AT2G28880); evidence: PMID 14745019. Note: The protein sequence of the pABA synthase (PabA and PabB subunits) of E. coli was used to isolate the cDNA encoding the aminodeoxychorismate synthase (ADCS) in Arabidopsis thaliana. The enzyme was recombinant expressed in E. coli demonstrating the formation of 4-amino-4-deoxychorismate. Furthermore, the functional complementation of an E. coli double mutant and a yeast pABA synthase deletant confirmed that the cDNA indeed encoded for a functional enzyme. The recombinant protein overexpressed in E. coli showed no ADC lyase activity indicating that the second step towards pABA must be catalyzed by a different enzyme in plants. The monomeric protein is bipartite containing tandem domains homologous to the PabA and PabB subunits of the E. coli enzyme. No feedback inhibition of the enzyme was observed for neither pABA or folate which is in contrast to a closely related enzyme, anthranilate synthase [PMID 14745019].
2. 4-amino-4-deoxychorismate => H+ + 4-aminobenzoate + pyruvate (EC 4.1.3.38; ADCLY-RXN)
   enzyme: aminodeoxychorismate lyase, encoded by ADCL (AT5G57850); located in chloroplast; evidence: PMID 15500462, 14745019, 20851095. Note: The protein sequence of aminodeoxychorismate lyase (ADCL) of E. coli (PabC) was used to locate cognate ESTs and isolate the cDNA encoding the ADCL in Arabidopsis thaliana. The functional complementation of an E. coli mutant lacking ADC lyase activity confirmed that the cDNA indeed encoded for a functional enzyme [PMID 15500462]. The complemented enzyme was recombinant expressed in E. coli bearing the ADC synthase gene [PMID 14745019] demonstrating in this coupled assay the formation of p-aminobenzoate (pABA). The dimeric protein was not inhibited by physiological concentrations of folates, pABA, or pABAglucose ester. The plastidal subcellular localization was confirmed by import assays in isolated pea chloroplasts fusing the Arabidopsis ADCL cDNA to the green fluorescent protein (GFP) [PMID 15500462]. The function of this protein and the interaction of its two domains has been further characterized in vitro using recombinant proteins expressed in E.coli [PMID 20851095].
   enzyme: aminodeoxychorismate lyase, encoded by AT3G54970

Genes (3): emb1997, ADCL, AT3G54970

Identifier: PWY-6543
Pathway class: 4-Aminobenzoate Biosynthesis
Part of: superpathway of tetrahydrofolate biosynthesis
References: PMID 18757550, 11011151

Summary:
Supporting evidence for this pathway in Arabidopsis thaliana col: This pathway is on the list of Common Viridiplantae Pathways (CVP) generated for the COMET project, which includes pathways that are thought to be present in all or most Viridiplantae species including algae. All UPP pathways are automatically imported into databases regardless of Pathologic predictions. Summary from MetaCyc: 4-Aminobenzoate is an important metabolic intermediate, leading to the biosynthesis of various products such as folates, ubiquinone (in eukaryotes), and various bacterial antibiotics (e.g. candicidin). In this pathway 4-aminobenzoate is produced from chorismate in two steps. In the first step EC 2.6.1.85, synthesizes 4-amino-4-deoxychorismate from chorismate and L-glutamine. The enzyme is composed from two subunit, PabA and PabB (in some organisms they are fused together into a bifunctional protein). PabA functions as a glutaminase, but only when in complex with PabB. PabB is an aminodeoxychorismate synthase that utilizes chorismate and ammonia (derived from glutamine hydrolysis by PabA) as substrates. In the absence of PabA PabB can utilize added ammonia at a reduced rate [PMID 2251281, 1637823]. During the reaction chorismate binds to PabB by a transitory covalent bond between the ε-amino group of a lysine residue (K274 in the enzyme from Morganella morganii) and position C-2 of chorismate, resulting in loss of the hydroxyl group at position C-4. This intermediate is then attacked by the ammonia molecule generated by PabA, resulting in release of the product 4-amino-4-deoxychorismate [PMID 15770625, 16605270]. In the second step EC 4.1.3.38 (PabC) forms the final product. The reaction involves the elimination of pyruvate from 4-amino-4-deoxychorismate with concomitant aromatization of the cyclohexadiene ring. The enzyme is classified as an α,β-lyase of the fold-type IV family, and requires pyridoxal 5'-phosphate for activity [PMID 11011151].
